EC 1.13.11.12: linoleate 13S-lipoxygenase (BRENDA) (part 3 of 5)
Reaction: alpha-linolenate + O2 = (9Z,11E,13S,15Z)-13-hydroperoxyoctadeca-9,11,15-trienoate

IC50 (continued):
- 0.1 mM for N-benzyloxy-2-(3-benzylphenyl)propanamide (25°C, pH not specified in the publication); Glycine max [Rajic 2010]
- 0.12 mM for 2-(3-(hydroxy(phenyl)methyl)phenyl)-N-phenethylpropanamide (25°C, pH not specified in the publication); Glycine max [Rajic 2010]
- 0.12 mM for 2-(3-benzoylphenyl)-N-cyclohexylpropanamide (25°C, pH not specified in the publication); Glycine max [Rajic 2010]
- 0.13 mM for 2-(3-(hydroxy(phenyl)methyl)phenyl)propanoic acid (25°C, pH not specified in the publication); Glycine max [Rajic 2010]
- 0.13 mM for Ketoprofen (25°C, pH not specified in the publication); Glycine max [Rajic 2010]
- 0.137 mM for 1-methoxy-4-(2-methylallyl)benzene (pH 9.0, 20°C); Glycine max [Sadeghian 2009]
- 0.145 mM for 1-methoxy-4-(2-ethylallyl)benzene (pH 9.0, 20°C); Glycine max [Sadeghian 2009]
- 0.18 mM for cyanidin 3-O-galactoside; Glycine max [Knaup 2009]
- 0.2 mM for N-benzyl-2-(3-(hydroxy(phenyl)methyl)phenyl)propanamide (25°C, pH not specified in the publication); Glycine max [Rajic 2010]
- 0.2 mM for N-hydroxy-2-(3-(hydroxy(phenyl)methyl)phenyl)propanamide (25°C, pH not specified in the publication); Glycine max [Rajic 2010]
- 0.23 mM for N-cyclopentyl-2-(3-(hydroxy(phenyl)methyl)phenyl)propanamide (25°C, pH not specified in the publication); Glycine max [Rajic 2010]
- 0.25 mM for cyanidin 3-O-glucoside; Glycine max [Knaup 2009]
- 0.27 mM for 2-(3-benzylphenyl)-N-(2-hydroxyethyl)propanamide (25°C, pH not specified in the publication); Glycine max [Rajic 2010]
- 0.27 mM for delphinidin; Glycine max [Knaup 2009]
- 0.28 mM for 2-(3-benzylphenyl)-N-(3-hydroxypropyl)propanamide (25°C, pH not specified in the publication); Glycine max [Rajic 2010]
- 0.295 mM for N-(cyclohexylmethyl)-2-{3-[hydroxy(phenyl)methyl]phenyl}propanamide (25°C, pH not specified in the publication); Glycine max [Rajic 2010]
- 0.325 mM for 2-(3-benzylphenyl)propanamide (25°C, pH not specified in the publication); Glycine max [Rajic 2010]
- 0.385 mM for 2-(3-benzylphenyl)-N-ethoxypropanamide (25°C, pH not specified in the publication); Glycine max [Rajic 2010]
- 0.399 mM for bornyl vanillate (pH 7.0, 25°C); Homo sapiens [Goftari 2019]
- 0.4 mM for 2-(3-benzylphenyl)-N,N-bis(2-hydroxyethyl)propanamide (25°C, pH not specified in the publication); Glycine max [Rajic 2010]
- 0.4 mM for 6-[2'-(2'',5''-dihydroxyphenyl)ethyl]salicylic acid (pH 9.0); Glycine max [Kubo 2008]
- 0.415 mM for 2-(3-benzylphenyl)propanoic acid (25°C, pH not specified in the publication); Glycine max [Rajic 2010]
- 0.425 mM for N-cyclohexyl-2-(3-(hydroxy(phenyl)methyl)phenyl)propanamide (25°C, pH not specified in the publication); Glycine max [Rajic 2010]
- 0.49 mM for delphinidin 3-O-arabinoside; Glycine max [Knaup 2009]
- 0.58 mM for cyanidin; Glycine max [Knaup 2009]
- 0.59 mM for peonidin; Glycine max [Knaup 2009]
- 0.6 mM for caffeic acid (25°C, pH not specified in the publication); Glycine max [Rajic 2010]
- 0.6 mM for caffeic acid (at pH 9.0); Glycine max [Detsi 2009]
- 1 mM for Cu2+ (isoform LOX2, at pH 7.2 and 25°C); Arabidopsis thaliana [Maynard 2021]
- 1.24 mM for cyanidin 3-O-arabinoside; Glycine max [Knaup 2009]
- 2.8 mM for cis-(+)-12-oxophytodienoic acid (isoform LOX6, at pH 7.2 and 25°C); Arabidopsis thaliana [Maynard 2021]
- 31 mM for peonidin 3-O-arabinoside; Glycine max [Knaup 2009]
- 37.5 mM for peonidin 3-O-glucoside; Glycine max [Knaup 2009]
- 37.7 mM for peonidin 3-O-galactoside; Glycine max [Knaup 2009]

KM:
- Michaelis-Menten kinetics; Fusarium oxysporum, Burkholderia thailandensis, Malus domestica [Brodhun 2013, An 2015, Schiller 2015]
- kinetics; Lasiodiplodia theobromae [Patel 2015]
- 0.00013 mM for linoleate (enzyme from cultivar Irina, at pH 7.0 and 37°C); Pisum sativum subsp. sativum [Liburdi 2021]
- 0.00049 mM for linoleate (enzyme from cultivar Hanka, at pH 7.0 and 37°C); Pisum sativum subsp. sativum [Liburdi 2021]
- 0.00071 mM for linoleate (at pH 7.0 and 37°C); Pisum sativum subsp. sativum [Liburdi 2021]
- 0.00088 mM for linoleate (enzyme from cultivar Rezi, at pH 7.0 and 37°C); Lens culinaris [Liburdi 2021]
- 0.00097 mM for linoleate (at pH 7.0 and 37°C); Pisum sativum subsp. sativum [Liburdi 2021]
- 0.0012 mM for alpha-linolenic acid (isoform LOX2, at pH 7.2 and 25°C); Arabidopsis thaliana [Maynard 2021]
- 0.0012 mM for alpha-linolenic acid (isoform LOX6, at pH 7.2 and 25°C); Arabidopsis thaliana [Maynard 2021]
- 0.00159 mM for linoleate (enzyme from cultivar Pinklevi, at pH 7.0 and 37°C); Lens culinaris [Liburdi 2021]
- 0.00161 mM for linoleate (enzyme from cultivar Lutra, at pH 7.0 and 37°C); Pisum sativum subsp. sativum [Liburdi 2021]
- 0.00224 mM for linoleate (at pH 7.0 and 37°C); Lens culinaris [Liburdi 2021]
- 0.00283 mM for linoleate (at pH 7.0 and 37°C); Pisum sativum subsp. sativum [Liburdi 2021]
- 0.00337 mM for (5Z,8Z,11Z,14Z)-eicosatetra-5,8,11,14-enoic acid (pH 8.0, 22°C); Fusarium oxysporum [Brodhun 2013]
- 0.0049 mM for 5S-hydroxy-6E,8Z,10E,14Z-eicosatetraenoic acid (pH 7.5, temperature not specified in the publication); Homo sapiens [Perry 2020]
- 0.005 mM for arachidonate (pH 7.5, temperature not specified in the publication); Homo sapiens [Perry 2020]
- 0.0058 mM for alpha-linolenic acid (isoform LOX2, at pH 7.2 and 25°C); Arabidopsis thaliana [Maynard 2021]
- 0.0058 mM for alpha-linolenic acid (isoform LOX4, at pH 7.2 and 25°C); Arabidopsis thaliana [Maynard 2021]
- 0.00689 mM for (9Z,12Z)-octadeca-9,12-dienoic acid (pH 8.0, 22°C); Fusarium oxysporum [Brodhun 2013]
- 0.007 mM for alpha-linolenic acid (isoform LOX2, at pH 7.2 and 25°C); Arabidopsis thaliana [Maynard 2021]
- 0.007 mM for alpha-linolenic acid (isoform LOX3, at pH 7.2 and 25°C); Arabidopsis thaliana [Maynard 2021]
- 0.0078 mM for 5S-hydroperoxy-6E,8Z,10E,14Z-eicosatetraenoic acid (pH 7.5, temperature not specified in the publication); Homo sapiens [Perry 2020]
- 0.0117 mM for linoleic acid (in the presence of 2-hydroxy-6-[(8E)-pentadec-8-en-1-yl]benzoic acid); Glycine max [Kubo 2008]
- 0.01191 mM for linoleic acid; Glycine max [Pastore 2009]
- 0.0131 mM for linoleic acid (in the presence of 6-pentadecanylsalicylic acid); Glycine max [Kubo 2008]
- 0.0132 mM for linoleic acid (in the presence of 2-dodecyl-6-hydroxybenzoic acid); Glycine max [Kubo 2008]
- 0.01459 mM for linoleic acid (isoform Oep1LOX2); Olea europaea [Padilla 2009]
- 0.0146 mM for linoleate (pH 6.5, 20°C, isoenzyme Oep1LOX2); Olea europaea [Padilla 2009]
- 0.015 mM for N-linolenoylethanolamide (in 0.1 M borate (pH 9.0), temperature not specified in the publication); Glycine max [Keereetaweep 2010]
- 0.021 mM for linoleate (in 0.1 M borate (pH 9.0), temperature not specified in the publication); Glycine max [Keereetaweep 2010]
- 0.0263 mM for alpha-linolenic acid (isoform LOX2, at pH 7.2 and 25°C); Arabidopsis thaliana [Maynard 2021]
- 0.027 mM for N-linoleoylethanolamide (in 0.1 M borate (pH 9.0), temperature not specified in the publication); Glycine max [Keereetaweep 2010]
- 0.028 mM for alpha-linolenate (pH 6.5, 20°C, isoenzyme Oep1LOX2); Olea europaea [Padilla 2009]
- 0.028 mM for linoleic acid; Glycine max [Jacquot 2008b]
- 0.028 mM for linolenic acid (isoform Oep1LOX2); Olea europaea [Padilla 2009]
- 0.0316 mM for (9Z,12Z,15Z)-9,12,15-octadecatrienoic acid (pH 8.0, 22°C); Fusarium oxysporum [Brodhun 2013]
- 0.032 mM for alpha-linolenate (in 0.1 M borate (pH 9.0), temperature not specified in the publication); Glycine max [Keereetaweep 2010]
- 0.0348 mM for (6Z,9Z,12Z)-octadeca-6,9,12-trienoic acid (pH 8.0, 22°C); Fusarium oxysporum [Brodhun 2013]
- 0.0415 mM for linoleate (pH 7.5, 25°C); Burkholderia thailandensis [An 2015]
- 0.043 mM for linoleic acid (55fold purified enzyme, at pH 8.8, isoform 2); Olea europaea [Williams 2008]
- 0.048 mM for linoleic acid (at pH 3.0 and 30°C); Myxococcus xanthus [Qian 2017]
- 0.0489 mM for linoleate (pH 7.5, 25°C, recombinant enzyme); Pseudomonas aeruginosa [Lu 2013]
- 0.0598 mM for alpha-linolenate (pH 7.5, 25°C); Burkholderia thailandensis [An 2015]
- 0.07369 mM for linoleic acid (at pH 7.5 and 25°C); Triticum turgidum subsp. durum [Menga 2020]
- 0.08 mM for linoleic acid (48fold purified enzyme, at pH 8.8, isoform 1); Olea europaea [Williams 2008]
- 0.0881 mM for gamma-linolenate (pH 7.5, 25°C); Burkholderia thailandensis [An 2015]
- 0.0978 mM for arachidonate (pH 7.5, 25°C); Burkholderia thailandensis [An 2015]
- 0.1258 mM for linoleic acid (pH 5.0, 45°C, recombinant Hi-tagged enzyme); Cucumis melo var. makuwa [Cao 2016]
- 0.1297 mM for linoleic acid (isoform Oep2LOX2); Olea europaea [Padilla 2009]
- 0.13 mM for linoleate (pH 6.5, 20°C, isoenzyme Oep2LOX2); Olea europaea [Padilla 2009]
- 0.1389 mM for linolenic acid (isoform Oep2LOX2); Olea europaea [Padilla 2009]
- 0.14 mM for alpha-linolenate (pH 6.5, 20°C, isoenzyme Oep2LOX2); Olea europaea [Padilla 2009]
- 0.1402 mM for linolenic acid (pH 5.0, 45°C, recombinant Hi-tagged enzyme); Cucumis melo var. makuwa [Cao 2016]
- 0.1566 mM for linolenic acid (pH 5.0, 45°C, recombinant Hi-tagged enzyme); Cucumis melo var. makuwa [Cao 2016]
- 0.1749 mM for linoleic acid (pH 6.0, 25°C); Olea europaea [Palmieri-Thiers 2009]
- 0.2303 mM for linoleic acid (pH 5.0, 45°C, recombinant Hi-tagged enzyme); Cucumis melo var. makuwa [Cao 2016]
- 0.262 mM for arachidonic acid (at pH 3.0 and 30°C); Myxococcus xanthus [Qian 2017]
- 0.3001 mM for linolenic acid (at pH 7.5 and 25°C); Triticum turgidum subsp. durum [Menga 2020]
- 0.3437 mM for linolenic acid (pH 6.0, 25°C); Olea europaea [Palmieri-Thiers 2009]
- 0.636 mM for linoleic acid (at pH 9.5 and 40°C); Glycine max [Park 2020]
- 0.741 mM for arachidonic acid (at pH 7.5 and 25°C); Triticum turgidum subsp. durum [Menga 2020]

kcat:
- kcat of the enzyme with mitochondrial membranes as substrate is 0.3/s; Pseudomonas aeruginosa [Banthiya 2015]
- 1.1 s-1 for 5S-hydroxy-6E,8Z,10E,14Z-eicosatetraenoic acid (pH 7.5, temperature not specified in the publication); Homo sapiens [Perry 2020]
- 1.566 s-1 for (9Z,12Z,15Z)-9,12,15-octadecatrienoic acid (pH 8.0, 22°C); Fusarium oxysporum [Brodhun 2013]
- 1.71 s-1 for (5Z,8Z,11Z,14Z)-eicosatetra-5,8,11,14-enoic acid (pH 8.0, 22°C); Fusarium oxysporum [Brodhun 2013]
- 1.8 s-1 for 5S-hydroperoxy-6E,8Z,10E,14Z-eicosatetraenoic acid (pH 7.5, temperature not specified in the publication); Homo sapiens [Perry 2020]
- 10 s-1 for arachidonate (pH 7.5, temperature not specified in the publication); Homo sapiens [Perry 2020]
- 112 s-1 for arachidonate (pH 7.5, 25°C); Burkholderia thailandensis [An 2015]
- 12.28 s-1 for linoleic acid (at pH 9.5 and 40°C); Glycine max [Park 2020]
- 13.3 s-1 for linoleic acid (at pH 3.0 and 30°C); Myxococcus xanthus [Qian 2017]
- 13.6 s-1 for gamma-linolenate (pH 7.5, 25°C); Burkholderia thailandensis [An 2015]
- 162.4 s-1 for linoleic acid (pH and temperature not specified in the publication); Pseudomonas aeruginosa [Banthiya 2015]
- 18.58 s-1 for (6Z,9Z,12Z)-octadeca-6,9,12-trienoic acid (pH 8.0, 22°C); Fusarium oxysporum [Brodhun 2013]
- 1841.7 s-1 for linolenic acid (pH 5.0, 45°C, recombinant Hi-tagged enzyme); Cucumis melo var. makuwa [Cao 2016]
- 2.611 s-1 for (9Z,12Z)-octadeca-9,12-dienoic acid (pH 8.0, 22°C); Fusarium oxysporum [Brodhun 2013]
- 2438.6 s-1 for linoleic acid (pH 5.0, 45°C, recombinant Hi-tagged enzyme); Cucumis melo var. makuwa [Cao 2016]
- 2442.96 s-1 for linolenic acid (pH 5.0, 45°C, recombinant Hi-tagged enzyme); Cucumis melo var. makuwa [Cao 2016]
- 42 s-1 for alpha-linolenate (pH 7.5, 25°C); Burkholderia thailandensis [An 2015]
- 47.78 s-1 for linolenic acid (pH 6.0, 25°C); Olea europaea [Palmieri-Thiers 2009]
- 48.16 s-1 for linoleic acid (pH 6.0, 25°C); Olea europaea [Palmieri-Thiers 2009]
- 5492.88 s-1 for linoleic acid (pH 5.0, 45°C, recombinant Hi-tagged enzyme); Cucumis melo var. makuwa [Cao 2016]
- 64 s-1 for linoleic acid; Glycine max [Jacquot 2008a]
- 66 s-1 for arachidonic acid (at pH 3.0 and 30°C); Myxococcus xanthus [Qian 2017]
- 93.7 s-1 for linoleate (pH 7.5, 25°C); Burkholderia thailandensis [An 2015]

kcat/KM:
- linolenic acid is the preferred substrate for both isoenzymes (Vmax/KM is about 10fold higher for linolenic acid); Olea europaea [Padilla 2009]
- 1150 mM-1 s-1 for arachidonate (pH 7.5, 25°C); Burkholderia thailandensis [An 2015]
- 11760 mM-1 s-1 for linolenic acid (pH 5.0, 45°C, recombinant Hi-tagged enzyme); Cucumis melo var. makuwa [Cao 2016]
- 140 mM-1 s-1 for linolenic acid; Olea europaea [Palmieri-Thiers 2009]
- 150 mM-1 s-1 for gamma-linolenate (pH 7.5, 25°C); Burkholderia thailandensis [An 2015]
- 17420 mM-1 s-1 for linolenic acid (pH 5.0, 45°C, recombinant Hi-tagged enzyme); Cucumis melo var. makuwa [Cao 2016]
- 19.3 mM-1 s-1 for linoleic acid (at pH 9.5 and 40°C); Glycine max [Park 2020]
- 19390 mM-1 s-1 for linoleic acid (pH 5.0, 45°C, recombinant Hi-tagged enzyme); Cucumis melo var. makuwa [Cao 2016]
- 2100 mM-1 s-1 for arachidonate (pH 7.5, temperature not specified in the publication); Homo sapiens [Perry 2020]
- 2260 mM-1 s-1 for linoleate (pH 7.5, 25°C); Burkholderia thailandensis [An 2015]
- 230 mM-1 s-1 for 5S-hydroperoxy-6E,8Z,10E,14Z-eicosatetraenoic acid (pH 7.5, temperature not specified in the publication); Homo sapiens [Perry 2020]
- 230 mM-1 s-1 for 5S-hydroxy-6E,8Z,10E,14Z-eicosatetraenoic acid (pH 7.5, temperature not specified in the publication); Homo sapiens [Perry 2020]
- 23850 mM-1 s-1 for linoleic acid (pH 5.0, 45°C, recombinant Hi-tagged enzyme); Cucumis melo var. makuwa [Cao 2016]
- 25 mM-1 s-1 for linoleic acid; Glycine max [Jacquot 2008a]
- 251.9 mM-1 s-1 for arachidonic acid (at pH 3.0 and 30°C); Myxococcus xanthus [Qian 2017]
- 277.1 mM-1 s-1 for linoleic acid (at pH 3.0 and 30°C); Myxococcus xanthus [Qian 2017]
- 280 mM-1 s-1 for linoleic acid; Olea europaea [Palmieri-Thiers 2009]
- 700 mM-1 s-1 for alpha-linolenate (pH 7.5, 25°C); Burkholderia thailandensis [An 2015]

Specific activity:
- 0.04 µmol/min/mg (crude enzyme, at pH 9.5 and 40°C); Glycine max [Park 2020]
- 10.2 µmol/min/mg (crude extract, with linoleic acid as substrate); Olea europaea [Williams 2008]
- 10.5 µmol/min/mg (purified His-tagged enzyme, pH 7.5, 25°C, with substrate alpha-linolenic acid); Burkholderia thailandensis [An 2015]
- 12 µmol/min/mg (crude extract, with alpha-linolenic acid as substrate); Olea europaea [Williams 2008]
- 15733.3 µmol/min/mg (purified native enzyme, pH 6.0, 40°C); Lasiodiplodia theobromae [Patel 2015]
- 2.9 µmol/min/mg (purified His-tagged enzyme, pH 7.5, 25°C, with substrate gamma-linolenic acid); Burkholderia thailandensis [An 2015]
- 22.6 µmol/min/mg (purified His-tagged enzyme, pH 7.5, 25°C, with substrate arachidonic acid); Burkholderia thailandensis [An 2015]
- 23.4 µmol/min/mg (26fold purified enzyme, with linoleic acid as substrate); Olea europaea [Palmieri-Thiers 2009]
- 26.4 µmol/min/mg (purified His-tagged enzyme, pH 7.5, 25°C, with substrate linoleic acid); Burkholderia thailandensis [An 2015]
- 28.3 µmol/min/mg (purified recombinant enzyme, pH 7.5, 25°C); Pseudomonas aeruginosa [Lu 2013]
- 3 µmol/min/mg (after 85fold purification, at pH 9.5 and 40°C); Glycine max [Park 2020]
- 474 µmol/min/mg (55fold purified enzyme, with alpha-linolenic acid as substrate); Olea europaea [Williams 2008]
- 5538 µmol/min/mg (purified native enzyme, pH 6.0, 40°C); Lasiodiplodia theobromae [Patel 2015]
- 564 µmol/min/mg (55fold purified enzyme, with linoleic acid as substrate); Olea europaea [Williams 2008]

Function:
- enzyme homology modeling using the crystal structure of linoleate 13-lipoxygenase from Pseudomonas aeruginosa, PDB entry 4G32, as a template; Burkholderia thailandensis [An 2015]
- non-heme iron lipoxygenase oxidizes C18-polyunsaturated fatty acids to 13S-hydroperoxy derivatives by an antarafacial reaction mechanism where the bis-allylic hydrogen abstraction is the rate-limiting step; Fusarium oxysporum [Brodhun 2013]
- evolution (DNA and amino acid sequence determination and analysis of LOX1 and LOX2 isozymes, phylogenetic analysis, only LOX1:Md:1a exhibits a glycine residue (Gly567) responsible for dual positional specificity and (R)-LOX activity); Malus domestica [Schiller 2015]
- evolution (genes CmLOX10 and CmLOX13 include all of the typical LOX domains and share 58.11% identity at the amino acid level with each other. The phylogenetic analysis reveals that CmLOX10 and CmLOX13 are members of the type 2 13-LOX subgroup which are known to be involved in biotic and abiotic stress. The two lipoxygenases may play different functions in oriental melon during plant growth and development, CmLOX10 and CmLOX13 enzyme reaction shows that both enzymes produce 13S-hydroperoxides when linoleic acid is used as substrate); Cucumis melo var. makuwa [Cao 2016]
- malfunction (deletion of lox greatly diminishes density-dependent development of both sclerotia and conidia, resulting in an overall increase in the number of sclerotia and a decrease in the number of conidia at high cell densities. Lox mutants show decreased linoleic acid LOX activity); Aspergillus flavus [Horowitz Brown 2008]
- malfunction (reduced LOX2 expression decreases the release of green leaf volatiles but does not impair jasmonic acid and jasmonic acid-Ile accumulation); Nicotiana attenuata [Allmann 2010]
- metabolism (13-hydroxy-9,11,5-octadecatrienoic acid (13-HOTrE) is produced by the reduction of a 13-LOX product, 13-hydroperoxy-9,11,15-octadecatrienoic acid (by peroxidases), one of the key substrates of jasmonate biosynthesis); Gracilaria dura [Zhou 2014]
- metabolism (depending on the regiospecificity of the enzyme, the incorporation of molecular oxygen leads to formation of 9- or 13-fatty acid hydroperoxides, which are used by LOX itself as well as by members of at least six different enzyme families to form a series of biologically active molecules, collectively called oxylipins); Casuarina glauca, Datisca glomerata [Demchenko 2012]
- metabolism (profiling of oxylipins from young maize roots reveals complex patterns of products mainly originating from the combined actions of 9- and 13-lipoxygenases and allene oxide synthase. A distinctive feature is the high content of the cyclopentenone 10-oxo-11-phytoenoic acid (10-oxo-PEA)); Zea mays [Ogorodnikova 2015]
- metabolism (the enzyme is involved in the LOX pathway, overview); Malus domestica [Schiller 2015]
- physiological function (15 lipoxygenase 1 is abundant in asthmatic human airway epithelial cells and binds phosphatidylethanolamine-binding protein 1 (PEBP1), leading to generation of hydroperoxy-phospholipids, which drive ferroptotic cell death. 15LO1, PEBP1, and glutathione peroxidase 4 GPX4 activity drives abnormal asthmatic redox biology, to enhance type 2 inflammatory responses. In vitro, type 2 inflammatory cytokine IL-13 induces 15LO1 generation of hydroperoxy-phospholipids, which lowers intracellular GSH and increased extracellular GSSG levels. Lowering GSH further by inhibiting cystine transporter SLC7A11 enhances type 2 inflammatory protein expression and ferroptosis. Ex vivo, redox imbalances correspond to 15LO1 and SLC7A11 expression, type 2 inflammatory biomarkers, and worsen clinical outcomes); Homo sapiens [Nagasaki 2022]
- physiological function (9/13-LOX is associated with the ripening and senescence processes); Olea europaea [Palmieri-Thiers 2009]
- physiological function (LOX-2 is a 13S-lipoxygenases, it has no dual positional specificity); Arabidopsis thaliana [Bannenberg 2008]
- physiological function (LOX-3 is a 13S-lipoxygenases, it has no dual positional specificity); Arabidopsis thaliana [Bannenberg 2008]
- physiological function (LOX-4 is a 13S-lipoxygenases, it has no dual positional specificity); Arabidopsis thaliana [Bannenberg 2008]
- physiological function (LOX-6 is a 13S-lipoxygenases, it has no dual positional specificity); Arabidopsis thaliana [Bannenberg 2008]
- physiological function (LOX1 is a non-conventional LOX with 13- or dual position-specific LOX activity. LOX1 is involved in the synthesis of jasmonic acid, colneleic acid, and (Z)-3-hexenal. The LOX1 product is involved in tolerance of the rice plant to wounding and brown planthopper Nilaparvata lugens attack); Oryza sativa [Wang 2008]
- physiological function (expression of 15-LO-1 significantly decreases cell proliferation and increases apoptosis. Reduces adhesion to fibronectin, anchorage-independent growth on soft agar, cellular motility and ability to heal a scratch wound, and migratory and invasive capacity across Matrigel. 15-LO-1 expression reduces the expression of metastasis associated protein-1, a part of the nucleosome remodeling and histone deacetylase silencing complex); Homo sapiens [Cimen 2009]
- physiological function (involvement of Cd-induced LOX activity in the premature differentiation of the barley root tip during Cd stress); Hordeum vulgare [Tamas 2009]
- physiological function (lipoxygenase (LOX) is an important contributor to the formation of aroma-active C6 aldehydes in apple (Malus domestica) fruit upon tissue disruption, role in autonomously produced aroma volatiles from intact tissue, overview. The genetic association with a quantitative trait locus for fruit ester and the remarkable agreement in regio- and stereoselectivity of the LOX1:Md:1a reaction with the overall LOX activity found in mature apple fruits, suggest a major physiological function of LOX1:Md:1a during climacteric ripening of apples. While isozymes LOX1:Md:1c, LOX2:Md:2a, and LOX2:Md:2b may contribute to aldehyde production in immature fruit upon cell disruption isozyme, LOX1:Md:1a probably regulates the availability of precursors for ester production in intact fruit tissue. Both 9- and 13-hydroperoxides can be catabolized to aroma-active volatile aldehydes by hydroperoxide lyase. Only 13-LOX activity contributes to the apple aroma due to the formation of precursors of C6 volatile compounds. The dioxygenation of PUFAs by 9- and 13-LOX activity forms precursors for important phytooxylipins with functions in plant defense, wound signaling, senescence and fruit ripening); Malus domestica [Schiller 2015]
- physiological function (major involvement of the Oep2LOX2 gene in the biosynthesis of virgin olive oil aroma compounds); Olea europaea [Padilla 2009]
- physiological function (plant lipoxygenases catalyse the oxygenation of polyunsaturated fatty acids, linoleic and alpha-linolenic acid and are involved in processes such as stress responses and development); Casuarina glauca, Datisca glomerata [Demchenko 2012]
- physiological function (secreted lipoxygenase from Pseudomonas aeruginosa exhibits biomembrane oxygenase activity and induces hemolysis in human red blood cells. Secreted lipoxygenase oxygenates free arachidonic acid predominantly to 15S-hydro(peroxy)-5Z,8Z,11Z,13E-eicosatetraenoic acid. The enzyme is capable of binding phospholipids at its active site and physically interacts with model membranes); Pseudomonas aeruginosa [Banthiya 2015]
- physiological function (the 13-lipoxygenase MSD2 does not function in herbivore-induced jasmonic acid production. The enzyme is important for producing jasmonic acid to regulate panicle development and spikelet fertility); Sorghum bicolor [Block 2020]
- physiological function (the enzyme is involved in endogenous JA synthesis and tolerance to biotic and abiotic stress); Solanum lycopersicum [Hu 2013]
- physiological function (the enzyme plays a role in berry lipid peroxidation and possibly oxylipins synthesis); Vitis vinifera [Pilati 2017]
- physiological function (the isozyme CmLOX10 is involved in biotic and abiotic stress); Cucumis melo var. makuwa [Cao 2016]
- physiological function (the isozyme CmLOX13 is involved in biotic and abiotic stress); Cucumis melo var. makuwa [Cao 2016]
- physiological function (the lipoxygenase oxidizes linoleic acid into hydroperoxy octadecadienoic acid (HPOD), which is important in food and flavour industries for production of bread and flavouring compounds); Lasiodiplodia theobromae [Patel 2015]
- physiological function eosinophils are the major cell type expressing 12/15-LOX during the corneal wound healing process. Eosinophils are recruited into the conjunctiva after corneal epithelium wounding, and eosinophil-deficient and/or eosinophil-specific 12/15-LOX knockout mice show delayed corneal wound healing compared with wild-type mice. A series of 12/15-LOX-derived mediators are significantly decreased in eosinophil-deficient mice and topical application of 17-hydroxydocosahexaenoic acid restores the phenotype; Mus musculus [Ogawa 2020]

References:
[Horowitz Brown 2008] Horowitz Brown, S.; Zarnowski, R.; Sharpee, W.C.; Keller, N.P. Morphological transitions governed by density dependence and lipoxygenase activity in Aspergillus flavus (2008), Appl. Environ. Microbiol., 74, 5674-5685.
[Palmieri-Thiers 2009] Palmieri-Thiers, C.; Canaan, S.; Brunini, V.; Lorenzi, V.; Tomi, F.; Desseyn, J.L.; Garscha, U.; Oliw, E.H.; Berti, L.; Maury, J. A lipoxygenase with dual positional specificity is expressed in olives (Olea europaea L.) during ripening (2009), Biochim. Biophys. Acta, 1791, 339-346.
[Jacquot 2008a] Jacquot, C.; Peng, S.; van der Donk, W.A. Kinetic isotope effects in the oxidation of arachidonic acid by soybean lipoxygenase-1 (2008), Bioorg. Med. Chem. Lett., 18, 5959-5962.
[Sadeghian 2009] Sadeghian, H.; Attaran, N.; Jafari, Z.; Saberi, M.R.; Pordel, M.; Riazi, M.M. Design and synthesis of 4-methoxyphenylacetic acid esters as 15-lipoxygenase inhibitors and SAR comparative studies of them (2009), Bioorg. Med. Chem., 17, 2327-2335.
[Detsi 2009] Detsi, A.; Majdalani, M.; Kontogiorgis, C.A.; Hadjipavlou-Litina, D.; Kefalas, P. Natural and synthetic 2-hydroxy-chalcones and aurones: Synthesis, characterization and evaluation of the antioxidant and soybean lipoxygenase inhibitory activity (2009), Bioorg. Med. Chem., 17, 8073-8085.
[Cimen 2009] Cimen, I.; Tuncay, S.; Banerjee, S. 15-Lipoxygenase-1 expression suppresses the invasive properties of colorectal carcinoma cell lines HCT-116 and HT-29 (2009), Cancer Sci., 100, 2283-2291.
[Pastore 2009] Pastore, D.; Laus, M.N.; Tozzi, D.; Fogliano, V.; Soccio, M.; Flagella, Z. New tool to evaluate a comprehensive antioxidant activity in food extracts: Bleaching of 4-nitroso-N,N-dimethylaniline catalyzed by soybean lipoxygenase-1 (2009), J. Agric. Food Chem., 28, 9682-9292.
[Padilla 2009] Padilla, M.N.; Hernandez, M.L.; Sanz, C.; Martínez-Rivas, J.M. Functional characterization of two 13-lipoxygenase genes from olive fruit in relation to the biosynthesis of volatile compounds of virgin olive oil (2009), J. Agric. Food Chem., 57, 9097-9107.
[Bannenberg 2008] Bannenberg, G.; Martínez, M.; Hamberg, M.; Castresana, C. Diversity of the enzymatic activity in the lipoxygenase gene family of Arabidopsis thaliana (2008), Lipids, 44, 85-95.
[Knaup 2009] Knaup, B.; Oehme, A.; Valotis, A.; Schreier, P. Anthocyanins as lipoxygenase inhibitors (2009), Mol. Nutr. Food Res., 53, 617-624.
[Jacquot 2008b] Jacquot, C.; McGinley, C.M.; Plata, E.; Holman, T.R.; van der Donk, W.A. Synthesis of 11-thialinoleic acid and 14-thialinoleic acid, inhibitors of soybean and human lipoxygenases (2008), Org. Biomol. Chem., 6, 4242-4252.
[Williams 2008] Williams, M.; Harwood, J.L. Characterisation of lipoxygenase isoforms from olive callus cultures (2008), Phytochemistry, 69, 2532-2538.
[Wang 2008] Wang, R.; Shen, W.; Liu, L.; Jiang, L.; Liu, Y.; Su, N.; Wan, J. A novel lipoxygenase gene from developing rice seeds confers dual position specificity and responds to wounding and insect attack (2008), Plant Mol. Biol., 66, 401-414.
[Tamas 2009] Tamas, L.; Dudikova, J.; Durcekova, K.; Haluskova, L.; Huttova, J.; Mistrik, I. Effect of cadmium and temperature on the lipoxygenase activity in barley root tip (2009), Protoplasma, 235, 17-25.
[Kubo 2008] Kubo, I.; Ha, T.J.; Tsujimoto, K.; Tocoli, F.E.; Green, I.R. Evaluation of lipoxygenase inhibitory activity of anacardic acids (2008), Z. Naturforsch. C, 63, 539-546.
[Rajic 2010] Rajic, Z.; Hadjipavlou-Litina, D.; Pontiki, E.; Kralj, M.; Suman, L.; Zorc, B. The novel ketoprofen amides--synthesis and biological evaluation as antioxidants, lipoxygenase inhibitors and cytostatic agents (2010), Chem. Biol. Drug Des., 75, 641-652.
[Keereetaweep 2010] Keereetaweep, J.; Kilaru, A.; Feussner, I.; Venables, B.J.; Chapman, K.D. Lauroylethanolamide is a potent competitive inhibitor of lipoxygenase activity (2010), FEBS Lett., 584, 3215-3222.
[Allmann 2010] Allmann, S.; Halitschke, R.; Schuurink, R.C.; Baldwin, I.T. Oxylipin channelling in Nicotiana attenuata: lipoxygenase 2 supplies substrates for green leaf volatile production (2010), Plant Cell Environ., 33, 2028-2040.
[Lu 2013] Lu, X.; Zhang, J.; Liu, S.; Zhang, D.; Xu, Z.; Wu, J.; Li, J.; Du, G.; Chen, J. Overproduction, purification, and characterization of extracellular lipoxygenase of Pseudomonas aeruginosa in Escherichia coli (2013), Appl. Microbiol. Biotechnol., 97, 5793-5800.
[Demchenko 2012] Demchenko, K.; Zdyb, A.; Feussner, I.; Pawlowski, K. Analysis of the subcellular localisation of lipoxygenase in legume and actinorhizal nodules (2012), Plant Biol., 14, 56-63.
[Hu 2013] Hu, T.; Zeng, H.; Hu, Z.; Qv, X.; Chen, G. Overexpression of the tomato 13-lipoxygenase gene TomloxD increases generation of endogenous jasmonic acid and resistance to Cladosporium fulvum and high temperature (2013), Plant Mol. Biol. Rep., 31, 1141-1149.
[Brodhun 2013] Brodhun, F.; Cristobal-Sarramian, A.; Zabel, S.; Newie, J.; Hamberg, M.; Feussner, I. An iron 13S-lipoxygenase with an alpha-linolenic acid specific hydroperoxidase activity from Fusarium oxysporum (2013), PLoS ONE, 8, e64919.
[Patel 2015] Patel, D.D.; Patel, R.R.; Thakkar, V.R. Purification, characterization and application of lipoxygenase isoenzymes from Lasiodiplodia theobromae (2015), Appl. Biochem. Biotechnol., 175, 513-525 .
[An 2015] An, J.U.; Kim, B.J.; Hong, S.H.; Oh, D.K. Characterization of an omega-6 linoleate lipoxygenase from Burkholderia thailandensis and its application in the production of 13-hydroxyoctadecadienoic acid (2015), Appl. Microbiol. Biotechnol., 99, 5487-5497 .
[Banthiya 2015] Banthiya, S.; Pekarova, M.; Kuhn, H.; Heydeck, D. Secreted lipoxygenase from Pseudomonas aeruginosa exhibits biomembrane oxygenase activity and induces hemolysis in human red blood cells (2015), Arch. Biochem. Biophys., 584, 116-124 .
[Ogorodnikova 2015] Ogorodnikova, A.V.; Gorina, S.S.; Mukhtarova, L.S.; Mukhitova, F.K.; Toporkova, Y.Y.; Hamberg, M.; Grechkin, A.N. Stereospecific biosynthesis of (9S,13S)-10-oxo-phytoenoic acid in young maize roots (2015), Biochim. Biophys. Acta, 1851, 1262-1270 .
[Schiller 2015] Schiller, D.; Contreras, C.; Vogt, J.; Dunemann, F.; Defilippi, B.G.; Beaudry, R.; Schwab, W. A dual positional specific lipoxygenase functions in the generation of flavor compounds during climacteric ripening of apple (2015), Hortic. Res., 2, 15003-15015 .
[Zhou 2014] Zhou, G.; Ren, N.; Qi, J.; Lu, J.; Xiang, C.; Ju, H.; Cheng, J.; Lou, Y. The 9-lipoxygenase Osr9-LOX1 interacts with the 13-lipoxygenase-mediated pathway to regulate resistance to chewing and piercing-sucking herbivores in rice (2014), Physiol. Plant., 152, 59-69 .
[Cao 2016] Cao, S.; Chen, H.; Zhang, C.; Tang, Y.; Liu, J.; Qi, H. Heterologous expression and biochemical characterization of two lipoxygenases in oriental melon, Cucumis melo var. makuwa Makino (2016), PLoS ONE, 11, e0153801 .
[Pilati 2017] Pilati, S.; Brazzale, D.; Guella, G.; Milli, A.; Ruberti, C.; Biasioli, F.; Zottini, M.; Moser, C. The onset of grapevine berry ripening is characterized by reactive oxygen species accumulation and 13-lipoxygenase-derived galactolipid peroxides in the chloroplasts (2017), Acta Hortic., 1157, 105-112 .
[Perry 2020] Perry, S.C.; Horn, T.; Tourdot, B.E.; Yamaguchi, A.; Kalyanaraman, C.; Conrad, W.S.; Akinkugbe, O.; Holinstat, M.; Jacobson, M.P.; Holman, T.R. Role of human 15-lipoxygenase-2 in the biosynthesis of the lipoxin intermediate, 5S,15S-diHpETE, implicated with the altered positional specificity of human 15-lipoxygenase-1 (2020), Biochemistry, 59, 4118-4130 .
[Park 2020] Park, J.Y.; Kim, C.H.; Choi, Y.; Park, K.M.; Chang, P.S. Catalytic characterization of heterodimeric linoleate 13S-lipoxygenase from black soybean (Glycine max (L.) Merr.) (2020), Enzyme Microb. Technol., 139, 109595 .
[Ogawa 2020] Ogawa, M.; Ishihara, T.; Isobe, Y.; Kato, T.; Kuba, K.; Imai, Y.; Uchino, Y.; Tsubota, K.; Arita, M. Eosinophils promote corneal wound healing via the 12/15-lipoxygenase pathway (2020), FASEB J., 34, 12492-12501 .
[Maynard 2021] Maynard, D.; Chibani, K.; Schmidtpott, S.; Seidel, T.; Spross, J.; Viehhauser, A.; Dietz, K.J. Biochemical characterization of 13-lipoxygenases of Arabidopsis thaliana (2021), Int. J. Mol. Sci., 22, 10237 .
[Nagasaki 2022] Nagasaki, T.; Schuyler, A.J.; Zhao, J.; Samovich, S.N.; Yamada, K.; Deng, Y.; Ginebaugh, S.P.; Christenson, S.A.; Woodruff, P.G.; Fahy, J.V.; Trudeau, J.B.; Stoyanovsky, D.; Ray, A.; Tyurina, Y.Y.; Kagan, V.E.; Wenzel, S.E. 15LO1 dictates glutathione redox changes in asthmatic airway epithelium to worsen type 2 inflammation (2022), J. Clin. Invest., 132, e151685 .
[Liburdi 2021] Liburdi, K.; Esti, M.; Petroselli, V.; Mendler-Drienyovszki, N.; Radicetti, E.; Mancinelli, R. Catalytic properties of lipoxygenase extracted from different varieties of Pisum sativum and Lens culinaris (2021), J. Food Biochem., 45, e13617 .
[Goftari 2019] Goftari, S.N.; Sadeghian, H.; Bahrami, A.R.; Maleki, F.; Matin, M.M. Stylosin and some of its synthetic derivatives induce apoptosis in prostate cancer cells as 15-lipoxygenase enzyme inhibitors (2019), Naunyn Schmiedebergs Arch. Pharmacol., 392, 1491-1502 .
[Block 2020] Block, A.K.; Xin, Z.; Christensen, S.A. The 13-lipoxygenase MSD2 and the omega-3 fatty acid desaturase MSD3 impact Spodoptera frugiperda resistance in Sorghum (2020), Planta, 252, 62 .
[Menga 2020] Menga, V.; Trono, D. The molecular and functional characterization of the durum wheat lipoxygenase TdLOX2 suggests its role in hyperosmotic stress response (2020), Plants (Basel), 9, 1233 .
[Qian 2017] Qian, H.; Xia, B.; He, Y.; Lu, Z.; Bie, X.; Zhao, H.; Zhang, C.; Lu, F. Expression, purification, and characterization of a novel acidic lipoxygenase from Myxococcus xanthus (2017), Protein Expr. Purif., 138, 13-17 .